MNXR205973: reaction in the MetaNetX namespace

Reaction: (9Z)-hexadecenoate + glycerophosphatidylethanolamine + H(+) = PE(16:1(9Z)/0:0) + H2O
Mass and charge balanced.
Compounds:
- (9Z)-hexadecenoate (MNXM1107900; chebi:32372), C16H29O2, charge -1, SMILES CCCCCC/C=C\CCCCCCCC(=O)[O-]
- glycerophosphatidylethanolamine (MNXM1364224; chebi:52330), C5H14NO6P, charge 0, SMILES NCCOP(=O)(O)OCC(O)CO
- H(+) (MNXM1; mnx:PROTON), H, charge 1, SMILES [H+]
- PE(16:1(9Z)/0:0) (MNXM60809; chebi:145277), C21H42NO7P, charge 0, SMILES CCCCCC/C=C\CCCCCCCC(=O)OC[C@@H](O)COP(=O)(O)OCCN
- H2O (WATER; mnx:WATER), H2O, charge 0, SMILES [H]O[H]

The same reaction in each source database:
- VMH LPLIPAL1E161: Water + 1-Acyl-sn-glycero-3-phosphoethanolamine (n-C16:1) => h + Hexadecenoate (n-C16:1) + sn-Glycero-3-phosphoethanolamine
